Left side:
- a 5'-end triphospho-guanosine-ribonucleotide-tRNA(His): GENERIC:13931; reactive part 5'-triphospho-guanosine-ribonucleotide residue (CHEBI:138278)
- H2O [water]: CHEBI:15377; formula H2O, charge 0; SMILES O
Right side:
- a 5'-end phospho-guanosine-ribonucleotide-tRNA(His): GENERIC:14917; reactive part 5'-phospho-guanosine-ribonucleotide residue (CHEBI:141847)
- diphosphate [diphosphate(3−)]: CHEBI:33019; formula HO7P2, charge -3; SMILES O=P([O-])([O-])OP(=O)([O-])O
- H(+) [hydron]: CHEBI:15378; formula H, charge 1; SMILES [H+]
Reaction SMILES (left to right): *O[C@H]1[C@@H](O)[C@H](*)O[C@@H]1COP(=O)([O-])O[C@H]1[C@@H](O)[C@H](N2/C=N\C3=C2N=C(N)NC3=O)O[C@@H]1COP(=O)([O-])OP(=O)([O-])OP(=O)([O-])[O-].[H]O[H]>>*O[C@H]1[C@@H](O)[C@H](*)O[C@@H]1COP(=O)([O-])O[C@H]1[C@@H](O)[C@H](N2/C=N\C3=C2N=C(N)NC3=O)O[C@@H]1COP(=O)([O-])[O-].O=P([O-])([O-])OP(=O)([O-])O.[H+]
Status: approved, chemically balanced.

Literature: PMID:24548272, PMID:20660484, PMID:1660461, PMID:1660462, PMID:14633974, PMID:18366186, PMID:21059936, PMID:22456265

These participants make up RHEA:57524: a 5'-end triphospho-guanosine-ribonucleotide-tRNA(His) + H2O = a 5'-end phospho-guanosine-ribonucleotide-tRNA(His) + diphosphate + H(+)
Comment: RHEA:57524 part of RHEA:54564
Specific form of: a 5'-end NTP-ribonucleotide-RNA + H2O = a 5'-end phospho-ribonucleoside-ribonucleotide-RNA + diphosphate + H(+) (RHEA:57540)
